Type: complex
Organism: Homo sapiens

Targets:
- [this complex] destabilizes NFE2L2 by ubiquitination. PMID 39534872

Regulator: CUL3-RBX1-KEAP1
Identifier: SIGNOR-C562
Members: KEAP1, CUL3, RBX1